MFS transporter, MCT family, solute carrier family 16 (monocarboxylic acid transporters), member 5
KEGG ortholog K08182
Symbol: SLC16A5

[Functional classification]
- KEGG Orthology (KO) > Brite Hierarchies > Protein families: signaling and cellular processes > Transporters
- Transporters > Solute carrier family (SLC) > SLC16: Monocarboxylate transporter
- Transporters > Major facilitator superfamily (MFS) > Organic acid transporters > Monocarboxylate transporter (MCT) family

[Genes in model organisms]
- Homo sapiens (human): SLC16A5
- Mus musculus (house mouse): Slc16a5
- Rattus norvegicus (rat): Slc16a5
- Danio rerio (zebrafish): slc16a5a, slc16a5b

[Cross-references]
- TC: 2.A.1.13

[References]
- Halestrap AP. The SLC16 gene family - structure, role and regulation in health and disease. Mol Aspects Med 34:337-49 (2013) doi:10.1016/j.mam.2012.05.003
